Inositol-pentakisphosphate 2-kinase (IPPK, UniProt E1BGX9)

Organism: not recorded
EC: 2.7.1.158

Function
Phosphorylates Ins(1,3,4,5,6)P5 at position 2 to form Ins(1,2,3,4,5,6)P6 (InsP6 or phytate).

Reactions catalysed
Inositol 1,3,4,5,6-pentakisphosphate + Adenosine triphosphate => Myo-inositol hexakisphosphate + Adenosine diphosphate